Organism: Bacillus subtilis subsp. natto

Member: Thymidylate synthase, gene thyA, UniProt Q5D189, EC 2.1.1.45
  dUMP + (6R)-5,10-methylene-5,6,7,8-tetrahydrofolate = 7,8-dihydrofolate + dTMP [RHEA:12104]
  Location: Cytoplasm
  Evidence for the pathway: by sequence model

Pathway: dTTP biosynthesis (pyrimidine metabolism) in Bacillus subtilis subsp. natto.
